Btr - Bacillales
Bacillales, RegPrecise 3

Biological process: Iron homeostasis
Effector: Bacillibactin; Fe-Bacillibactin
Regulator family: AraC
Regulator type: Transcription factor
Regulation mode: activator
Genomes: Bacillus clausii KSM-K16 (4 genes); Bacillus subtilis subsp. subtilis str. 168 (4 genes); Bacillus licheniformis DSM 13 (4 genes); Bacillus pumilus SAFR-032 (2 genes); Bacillus amyloliquefaciens FZB42 (4 genes)
Most common sites: TCCATGT-(15)-TCCATGT, TCCATGA-(15)-TCCATGG, TCCATTT-(16)-TCCATGG, TCCAGCA-(15)-TCTATGG, TCCATGG-(15)-TCCATGG

Regulated gene orthologs, most conserved first:
- feuA (Ferric?bacillibactin ABC transporter substrate-binding protein): 5 of 5 genomes (ABC3487, BSU01630, BLi03906, BPUM_3701, RBAM_002120)
- feuB (Ferric?bacillibactin ABC transporter permease): 4 of 5 genomes (ABC3486, BSU01620, BLi03905, RBAM_002110)
- feuC (Ferric?bacillibactin ABC transporter permease): 4 of 5 genomes (ABC3485, BSU01610, BLi03904, RBAM_002100)
- ybbA (Putative iron-chelator esterase): 3 of 5 genomes (BSU01600, BPUM_3702, RBAM_002090)
- besA (Ferri-bacillibactin esterase): 2 of 5 genomes (ABC3484, BLi03903)
